MNXR130863: alpha-glucosidase

Reaction: maltoheptaose (MNXM1092276) + H2O (WATER) = alpha-D-glucose (MNXM1105027) + maltohexaose (MNXM728029)
Mass and charge balanced.
Compounds:
- maltoheptaose (MNXM1092276; chebi:62010), C42H72O36, charge 0, SMILES O=C[C@H](O)[C@@H](O)[C@H](O[C@H]1O[C@H](CO)[C@@H](O[C@H]2O[C@H](CO)[C@@H](O[C@H]3O[C@H](CO)[C@@H](O[C@H]4O[C@H](CO)[C@@H](O[C@H]5O[C@H](CO)[C@@H](O[C@H]6O[C@H](CO)[C@@H](O)[C@H](O)[C@H]6O)[C@H](O)[C@H]5O)[C@H](O)[C@H]4O)[C@H](O)[C@H]3O)[C@H](O)[C@H]2O)[C@H](O)[C@H]1O)[C@H](O)CO
- H2O (WATER; mnx:WATER), H2O, charge 0, SMILES [H]O[H]
- alpha-D-glucose (MNXM1105027; chebi:17925), C6H12O6, charge 0, SMILES OC[C@H]1O[C@H](O)[C@H](O)[C@@H](O)[C@@H]1O
- maltohexaose (MNXM728029; chebi:27445), C36H62O31, charge 0, SMILES O=C[C@H](O)[C@@H](O)[C@H](O[C@H]1O[C@H](CO)[C@@H](O[C@H]2O[C@H](CO)[C@@H](O[C@H]3O[C@H](CO)[C@@H](O[C@H]4O[C@H](CO)[C@@H](O[C@H]5O[C@H](CO)[C@@H](O)[C@H](O)[C@H]5O)[C@H](O)[C@H]4O)[C@H](O)[C@H]3O)[C@H](O)[C@H]2O)[C@H](O)[C@H]1O)[C@H](O)CO
EC numbers: 3.2.1.20 (alpha-glucosidase)

The same reaction in each source database:
- SABIO-RK 11863: H2O + Maltoheptaose = alpha-D-Glucose + Maltohexaose
